Synaptic long term potentiation canonical pathway in adolescent rats treated with chronic nicotine
Persistent gene expression changes in ventral tegmental area of adolescent but not adult rats in response to chronic nicotine. Menahem B. Doura, et al. Neuroscience. ;170(2):503-513. PMC2962594, F6

Synaptic long term potentiation canonical pathway in adolescent rats treated with chronic nicotine. Genes shown in red are positively correlated and genes shown in green are negatively correlated.
